MYO1G (Homo sapiens): relations recorded in Comparative Toxicogenomics Database

MYO1G is affected by (-)-cotinine [PMID 22851337]; Aflatoxin B2 alpha [PMID 30157460]; aflatoxin B1 [PMID 28458013, 30157460]; all-trans-retinoic acid [PMID 33167477]; aristolochic acid A [PMID 33212167]; benzo[a]pyrene [PMID 20064835, 22228805, 27901495, 30157460, 30453624]; benzo[e]pyrene [PMID 30157460]; bisphenol A [PMID 33376534]; diuron [PMID 35967413]; methapyrilene [PMID 30157460]; nickel atom [PMID 25583101]; sulforaphane [PMID 31838189]; urethane [PMID 28818685]; valproic acid [PMID 29154799].